MNXR106378: [phosphorylase a] phosphohydrolase

Reaction: 2 Phosphorylase b (MNXM4083) + 4 phosphate (MNXM9) = Phosphorylase a (MNXM5276) + 4 H2O (WATER)
Not balanced or not checked.
Compounds:
- Phosphorylase b (MNXM4083; keggC:C02308)
- phosphate (MNXM9; chebi:43474), HO4P, charge -2, SMILES [H]OP(=O)([O-])[O-]
- Phosphorylase a (MNXM5276; keggC:C02307)
- H2O (WATER; mnx:WATER), H2O, charge 0, SMILES [H]O[H]
EC numbers: 3.1.3.17 ([phosphorylase] phosphatase)

The same reaction in each source database:
- KEGG R00077 ([phosphorylase a] phosphohydrolase; [glycogen phosphorylase] phosphohydrolase): C02307 + 4 H2O <=> 2 C02308 + 4 Orthophosphate
- SABIO-RK 664: 4 H2O + Phosphorylase a = 4 Phosphate + 2 Phosphorylase b
- ModelSEED rxn05770 ([Phosphorylase a] phosphohydrolase; R00077; [glycogen phosphorylase] phosphohydrolase): 4 H2O + Phosphorylase a = 4 Phosphate + 2 Phosphorylase b
